Relations of Homo sapiens choline in HumanCyc, through Pathway Commons
The pairs below are inferred automatically from reactions and complexes. Any citations are for those, not for the pair itself.

choline is produced from acetylcholine [PMID 1517212, 1748670, 10861222, 11053835, 11283752, 18457821]; acylcholine; choline phosphate(1-) [PMID 15175005].
choline is used to produce acetylcholine [PMID 1339386, 10861222]; coenzyme A(4-) [PMID 1339386, 10861222].
choline reacts with acetyl-CoA(4-) [PMID 1339386, 10861222].